Pathway figure: Proposed mechanism by which HN-001 protects against MAFLD in mice
Paper: Identification of a natural PLA2 inhibitor from the marine fungus Aspergillus sp. c1 for MAFLD treatment that suppressed lipotoxicity by inhibiting the IRE-1α/XBP-1s axis and JNK signaling. Yong Rao, et al. Acta Pharm Sin B. 2023 Sep 09;14(1):NA. PMC10792964, F9

Caption: Proposed mechanism by which HN-001 protects against MAFLD in mice. As exemplified by compound HN-001, inhibition of PLA2 in hepatocytes or in mice decreases LPC content, thus blocking the JNK pathway and ameliorating hepatocyte apoptosis. On the other hand, a reduction in LPC inhibits IRE-1α activation, leading to XBP-1 splicing inhibition and transcriptional regulation blockade and ameliorating ER stress, hepatocyte apoptosis, and inflammation. As a result, MAFLD is alleviated.
